Quercetin 3-O-rhamnoside 7-O-glucoside (cpd21040) in ModelSEED biochemistry

formula C27H30O16, charge 0, mass 610.0; SMILES C[C@@H]1O[C@H](Oc2c(-c3ccc(O)c(O)c3)oc3cc(O[C@@H]4O[C@H](CO)[C@@H](O)[C@H](O)[C@H]4O)cc(O)c3c2=O)[C@H](O)[C@H](O)[C@H]1O; InChIKey MCTZMXCUYPDYNE-NHSSZETOSA-N

Synonyms: quercetin 3-O-rhamnoside-7-O-glucoside

KEGG C19796; MetaCyc CPD-8011

Formed in:
- UDP-glucose + Quercitrin <=> UDP + Quercetin 3-O-rhamnoside 7-O-glucoside (rxn16645, EC 2.4.1.-)
- quercetin 3-O-rhamnoside + UDP-GLUCOSE <=> UDP + Quercetin 3-O-rhamnoside 7-O-glucoside (rxn24734, EC 2.4.1.-)
- UDP-glucose + quercetin 3-O-rhamnoside <=> UDP + Quercetin 3-O-rhamnoside 7-O-glucoside (rxn24735, EC 2.4.1.-)